Arpc4: innate immunity interactions
Curated in InnateDB. Organism: Mus musculus.

Eed physically associates with Arpc4 (physical association). coimmunoprecipitation, stem cell, embryo, PMID 24457600